Organism: Shewanella sediminis HAW-EB3
Source: RegPrecise 3
Regulator type: Transcription factor
Regulation mode: repressor
Size: 9 genes in 6 operons
Method: comparative genomics reconstruction; positions are relative to the first gene's start codon

Regulated operons:
- hex. Site: AATGACAGCGTTGTCATC at -572 (score 6.4). Genes: hex (Ssed_1211): Beta-hexosaminidase (EC 3.2.1.52).
- omp_nag-trpX. Site: CATGACAGCGTTGTCATT at -78 (score 6.2). Genes: omp_nag (Ssed_1208): N-acetylglucosamine-regulated TonB-dependent outer membrane receptor; trpX (Ssed_1209): Tryptophan halogenase.
- sapC. Sites: GATGACAACGCTGTCATT at -293 (score 6.4); TATGACAACGCTGTCAAA at -139 (score 5.2). Genes: sapC (Ssed_1210): Peptide transport system permease protein sapC (TC 3.A.1.5.5).
- nagP. Site: AATGACAGCGTTGTCTTT at -168 (score 6.1). Genes: nagP (Ssed_1215): N-acetylglucosamine transporter, NagP.
- nagB. Site: AATGACAGCGTTGTCATT at -84 (score 6.4). Genes: nagB (Ssed_0844): Glucosamine-6-phosphate deaminase (EC 3.5.99.6).
- nagK-nagA-nagX. Site: AATGACAACGCTGTCATT at -106 (score 6.4). Genes: nagK (Ssed_1212): N-acetylglucosamine kinase of eukaryotic type (EC 2.7.1.59); nagA (Ssed_1213): N-acetylglucosamine-6-phosphate deacetylase (EC 3.5.1.25); nagX (Ssed_1214): N-acetylglucosamine related transporter, NagX.

Regulon: NagR regulon
Biological process: N-acetylglucosamine utilization
Effector: N-acetylglucosamine
Regulator family: LacI
Regulator locus tag: Ssed_1207
Regulog: NagR - Shewanellaceae
